Organism: Pseudomonas aeruginosa PAO1
Source: Abasy Atlas

Repressed targets (1):
- algU (PA0762), RNA polymerase sigma factor AlgU: strong evidence

Regulon: mucB regulon
Regulator gene: PA0764, sigma factor AlgU regulator MucB
